MNXR114735: 3-deoxy-D-glycero-D-galacto-non-2-ulopyranosonate-9-phosphate 9-phosphohydrolase

Reaction: 3-deoxy-D-glycero-beta-D-galacto-non-2-ulopyranosonate + phosphate = 3-deoxy-D-glycero-beta-D-galacto-non-2-ulopyranosonate 9-phosphate + H2O
Mass and charge balanced.
EC numbers: 3.1.3.103 (3-deoxy-D-glycero-D-galacto-nonulopyranosonate 9-phosphatase)

The same reaction in each source database:
- KEGG R11440 (3-deoxy-D-glycero-D-galacto-non-2-ulopyranosonate-9-phosphate 9-phosphohydrolase): 3-Deoxy-D-glycero-D-galacto-non-2-ulopyranosonate 9-phosphate + H2O <=> 3-Deoxy-D-glycero-D-galacto-non-2-ulopyranosonate + Orthophosphate
- MetaCyc RXN-9992: 3-deoxy-D-glycero-D-galacto-nononate 9-phosphate + H2O => 3-deoxy-D-glycero-D-galacto-non-2-ulopyranosonate + phosphate
- Rhea 49216: 3-deoxy-D-glycero-beta-D-galacto-non-2-ulopyranosonate 9-phosphate + H2O = 3-deoxy-D-glycero-beta-D-galacto-non-2-ulopyranosonate + phosphate
- ModelSEED rxn25967 (RXN-9992.c): H2O + 2-keto-3-deoxy-D-glycero-D-galacto-nononate-9-phosphate = Phosphate + 2-keto-3-deoxy-D-glycero-D-galacto-nononate
